Pathway: D-glycero-D-manno-heptose 7-phosphate biosynthesis
Organism: Chlorobaculum parvum (strain DSM 263 / NCIMB 8327) (Chlorobium vibrioforme subsp. thiosulfatophilum)

Class: Carbohydrate biosynthesis

Sub-pathway: D-glycero-alpha-D-manno-heptose 7-phosphate and D-glycero-beta-D-manno-heptose 7-phosphate from sedoheptulose 7-phosphate
Step 1 of 1: Phosphoheptose isomerase, gene gmhA (Cpar_1914), UniProt B3QL68, EC 5.3.1.28
  2 D-sedoheptulose 7-phosphate = D-glycero-alpha-D-manno-heptose 7-phosphate + D-glycero-beta-D-manno-heptose 7-phosphate [RHEA:27489]
  Cofactors: Zn(2+)
  Location: Cytoplasm
  Function: Catalyzes the isomerization of sedoheptulose 7-phosphate in D-glycero-D-manno-heptose 7-phosphate.
  Evidence for the pathway: by sequence model
